One subsystem of iCHOv1, a genome-scale metabolic model of Cricetulus griseus: 3 reactions and 2 genes.

- Octanoyl carnitine [cytosol] → Octanoyl carnitine [mitochondria]. C8:0 acylcarnitine transport to mitochondria, encoded by Slc25a20.
- Acetyl-CoA + L-Carnitine ⇌ O Acetylcarnitine + CoA in the cytosol. Carnitine O acetyltransferase (EC 2.3.1.7), encoded by Crat.
- Malonyl-Carnitin [cytosol] → Malonyl-Carnitin [mitochondria]. Malonyl carnitine transport into mitochondria, encoded by Slc25a20.

Subsystem: CARNITINE SHUTTLE